AT1G78800, glycosyltransferase domain-containing protein (Arabidopsis thaliana)
============================================================

Lipid-related gene in the LIPID MAPS Proteome Database (LMP010440). Gene ID 844216. UniProt F4IBV4.

Synonyms: F9K20.16; F9K20_16
GO function: GDP-Man:Man1GlcNAc2-PP-Dol alpha-1,3-mannosyltransferase activity (IEA); glycolipid 6-alpha-mannosyltransferase activity (IEA)
GO process: biosynthetic process (IEA)
Domains: ALG2; Glyco_trans_4_N; Glycosyl transferase, family 1